# RPS10
Type: protein
Organism: Homo sapiens
Identifier: P46783
Protein name: Small ribosomal subunit protein eS10

Curated causal relations that act on it:
ZBED1 (E3 SUMO-protein ligase ZBED1) increases the expression of RPS10 by transcriptional regulation.
  Evidence (PMID 17220279; Homo sapiens, HeLa cell): HDRE-like sequences act as positive regulatory elements for RP gene promoter activities in vivo.   Cotransfection of a plasmid expressing hDREF increased luciferase expression directed by each RP gene promoter more than 30% compared with the values obtained without the hDREF-expressing plasmid.

MKRN1 (E3 ubiquitin-protein ligase makorin-1) up-regulates the activity of RPS10 by ubiquitination at Lys107 (ETGRPRPkGLEGERP).
  Evidence (PMID 31640799; Homo sapiens, HEK-293 cell): We show that MKRN1 directly binds to the cytoplasmic poly(A)-binding protein (PABPC1) and associates with polysomes. MKRN1 is positioned upstream of poly(A) tails in mRNAs in a PABPC1-dependent manner. Ubiquitin remnant profiling and in vitro ubiquitylation assays uncover PABPC1 and ribosomal protein RPS10 as direct ubiquitylation substrates of MKRN1.Our data show that MKRN1 associates with polysomes and ubiquitylates RPS10, indicating a role in translational control. We hypothesize that ribosomes encountering the MKRN1-PABPC1 complex are stalled, possibly via ubiquitylation of RPS10 on K107 and other MKRN1 substrates.